Organism: Homo sapiens

Regulation collected from pathway and interaction resources:
Transcription factors without a cited paper, each regulates transcription of [this gene product]: E2F1 [PAZAR, RegNetwork, TRED, DoRothEA confidence A]
Binding partners, no direction known: CIAO1 [HPRD, SPIKE; PMID 16189514]; EWSR1 [HPRD, SPIKE; PMID 16189514, 16713569]

Intercellular roles and location: intracellular

Target: CCDC7
Identifier: Q96M83
Protein name: Coiled-coil domain-containing protein 7